Organism: Homo sapiens
Source: CORUM
Cell line: Jurkat cells
Purification: anti bait coimmunoprecipitation
Reference: PMID 9135156

Subunits (3):
- NFKBIE (NFKB inhibitor epsilon): NF-kappa-B inhibitor epsilon
- REL (REL proto-oncogene, NF-kB subunit): Proto-oncogene c-Rel
- RELA (RELA proto-oncogene, NF-kB subunit): Transcription factor p65

Complex: IKB(epsilon)-RELA-cREL complex
IKB(epsilon) is able to inhibit NF(kappa)B-directed transactivation via cytoplasmic retention of rel proteins.
Functions: cytoplasm; regulation of DNA-templated transcription; canonical NF-kappaB signal transduction; regulation of RNA biosynthetic process
